One lipid class (a kind of Ganglioside GM4), from SwissLipids.
SMILES: O([C@@H]1O[C@@H]([C@@H]([C@@H]([C@H]1O)O[C@]2(O[C@]([C@@H]([C@H](C2)O)NC(C)=O)([C@@H]([C@@H](CO)O)O)[H])C([O-])=O)O)CO)C[C@@H]([C@@H](CCCCCCCCCCCCCCC)O)NC(=O)*

The entry described above is Ganglioside GM4(d18:0).